Set: GLYCOSIDE_HYDROLASE_GENE_FAMILIES_GLYCOSIDE_HYDROLASE_FAMILY_28
Species: Arabidopsis thaliana
Database: PlantGSEA
Description: Glycoside Hydrolase Gene Families ,Glycoside Hydrolase Family 28
Collection: other

Genes (67):
- ADPG1 (Pectin lyase-like superfamily protein)
- AT1G02460 (Pectin lyase-like superfamily protein)
- AT1G05650 (Pectin lyase-like superfamily protein)
- AT1G05660 (Pectin lyase-like superfamily protein)
- AT1G10640 (Pectin lyase-like superfamily protein)
- AT1G17150 (Pectin lyase-like superfamily protein)
- AT1G19170 (Pectin lyase-like superfamily protein)
- AT1G23460 (Pectin lyase-like superfamily protein)
- AT1G43080 (Pectin lyase-like superfamily protein)
- AT1G43090 (Pectin lyase-like superfamily protein)
- AT1G43100 (Pectin lyase-like superfamily protein)
- AT1G48100 (Pectin lyase-like superfamily protein)
- AT1G56710 (Pectin lyase-like superfamily protein)
- AT1G60590 (Pectin lyase-like superfamily protein)
- AT1G65570 (Pectin lyase-like superfamily protein)
- AT1G70500 (Pectin lyase-like superfamily protein)
- AT1G78410 (VQ motif-containing protein)
- AT1G80140 (Pectin lyase-like superfamily protein)
- AT1G80170 (Pectin lyase-like superfamily protein)
- AT2G15450 (Pectin lyase-like superfamily protein)
- AT2G15460 (Pectin lyase-like superfamily protein)
- AT2G15470 (Pectin lyase-like superfamily protein)
- AT2G23900 (Pectin lyase-like superfamily protein)
- AT2G26620 (Pectin lyase-like superfamily protein)
- AT2G33160 (glycoside hydrolase family 28 protein / polygalacturonase (pectinase) family protein)
- AT2G40310 (Pectin lyase-like superfamily protein)
- AT2G43860 (Pectin lyase-like superfamily protein)
- AT2G43870 (Pectin lyase-like superfamily protein)
- AT2G43880 (Pectin lyase-like superfamily protein)
- AT2G43890 (Pectin lyase-like superfamily protein)
- AT3G06770 (Pectin lyase-like superfamily protein)
- AT3G07820 (Pectin lyase-like superfamily protein)
- AT3G07830 (Pectin lyase-like superfamily protein)
- AT3G07840 (Pectin lyase-like superfamily protein)
- AT3G07850 (Pectin lyase-like superfamily protein)
- AT3G14040 (Pectin lyase-like superfamily protein)
- AT3G15720 (Pectin lyase-like superfamily protein)
- AT3G16850 (Pectin lyase-like superfamily protein)
- AT3G26610 (Pectin lyase-like superfamily protein)
- AT3G42950 (Pectin lyase-like superfamily protein)
- AT3G48950 (Pectin lyase-like superfamily protein)
- AT3G57790 (Pectin lyase-like superfamily protein)
- AT3G59850 (Pectin lyase-like superfamily protein)
- AT3G61490 (Pectin lyase-like superfamily protein)
- AT3G62110 (Pectin lyase-like superfamily protein)
- AT4G01890 (Pectin lyase-like superfamily protein)
- AT4G13760 (Pectin lyase-like superfamily protein)
- AT4G18180 (Pectin lyase-like superfamily protein)
- AT4G23500 (Pectin lyase-like superfamily protein)
- AT4G23820 (Pectin lyase-like superfamily protein)
- AT4G32370 (Pectin lyase-like superfamily protein)
- AT4G32380 (pectin lyase superfamily protein)
- AT4G33440 (Pectin lyase-like superfamily protein)
- AT4G35670 (Pectin lyase-like superfamily protein)
- AT5G14650 (Pectin lyase-like superfamily protein)
- AT5G17200 (Pectin lyase-like superfamily protein)
- AT5G27530 (Pectin lyase-like superfamily protein)
- AT5G39910 (Pectin lyase-like superfamily protein)
- AT5G41870 (Pectin lyase-like superfamily protein)
- AT5G44830 (Pectin lyase-like superfamily protein)
- AT5G44840 (Pectin lyase-like superfamily protein)
- AT5G48140 (Pectin lyase-like superfamily protein)
- AT5G49215 (Pectin lyase-like superfamily protein)
- BGLU11 (beta glucosidase 11)
- EMB2261 (Tetratricopeptide repeat (TPR)-like superfamily protein)
- PGAZAT (polygalacturonase ADPG2-like protein)
- QRT2 (Pectin lyase-like superfamily protein)
